TAS2R16 (taste receptor, type 2, member 16)
Signalling relations curated in SPIKE. Organism: Homo sapiens.

Member of: TASTE2 (family)